MNXR164408: reaction in the MetaNetX namespace

Reaction: a reduced flavin + O2 + omega-oxomenaquinone-4 = an oxidized flavin + omega-carboxymenaquinone-4 + H2O
Not balanced or not checked.

The same reaction in each source database:
- MetaCyc RXN-19675: omega-oxomenaquinone-4 + a reduced [NADPH-hemoprotein reductase] + dioxygen => omega-carboxymenaquinone-4 + an oxidized [NADPH-hemoprotein reductase] + H2O + H+
